A biochemical reaction

## Equation
Heme + 5 Reduced acceptor + 4 Oxygen <=> 15-Oxo-beta-bilirubin + Fe2+ + Formaldehyde + 5 Acceptor + 4 H2O

## Compounds
- H2O (C00001, H2O)
- Oxygen (C00007, O2)
- Acceptor (C00028)
- Reduced acceptor (C00030)
- Heme (C00032, C34H32FeN4O4)
- Formaldehyde (C00067, CH2O)
- Fe2+ (C14818, Fe)
- 15-Oxo-beta-bilirubin (C20667, C33H34N4O7)

## Substrate-product pairs
- Heme / 15-Oxo-beta-bilirubin (RC03185)

The reaction described above: protoheme,hydrogen-donor:oxygen oxidoreductase (beta-methene-oxidizing, hydroxylating)
KEGG reaction R10510

## Enzymes
- heme oxygenase (staphylobilin-producing) (EC 1.14.99.48)

## Orthologs
- heme oxygenase (staphylobilin-producing) (isdG, isdI, K07145)

## Cross-references
- RHEA: 37366
